# FAST kinase domain-containing protein 4
KEGG ortholog K27756
Symbol: TBRG4, FASTKD4

## Functional classification
KEGG Orthology (KO) > Brite Hierarchies > Protein families: genetic information processing > Mitochondrial biogenesis
Mitochondrial biogenesis > Mitochondrial DNA transcription, translation, and replication factors > Mitochondrial transcription and translation factors > Other mitochondrial DNA transcription and translation factors

## Genes in model organisms
Homo sapiens (human): FASTKD4
Mus musculus (house mouse): Tbrg4
Drosophila melanogaster (fruit fly): CG13850
Rattus norvegicus (rat): Tbrg4
Danio rerio (zebrafish): fastkd4

## References
Edwards MC et al. Human CPR (cell cycle progression restoration) genes impart a Far- phenotype on yeast cells. Genetics 147:1063-76 (1997) PMID:9383053
